acetone degradation I (to methylglyoxal)
Source: HumanCyc, through Pathway Commons. Organism: Homo sapiens.
Pathway Commons derived these pairs by rule from the database's reactions. Any PMIDs belong to those reactions, and may not test the pair.

Relations between its molecules:
acetone is consumed under control of CYP2A6, CYP2S1, CYP2U1, CYP4X1; CYP2E1 [PMID 1537826, 8627510, 8853285, 15576447, 16037240].
acetone is used to produce hydroxyacetone [PMID 1537826, 8853285, 16037240].
Each of CYP2A6, CYP2S1, CYP2U1, CYP4X1 controls production of hydroxyacetone.
CYP2E1 controls production of hydroxyacetone [PMID 1537826, 8627510, 8853285, 16037240].

Genes (5): CYP2A6, CYP2E1, CYP2S1, CYP2U1, CYP4X1
Small molecules (2): acetone; hydroxyacetone